Text mining of the figure suggests these Mus musculus genes: Ache, da, Ca2

Caption: Possible interactions between cholinergic and eCB signaling in the toxicity of organophosphorus anticholinesterases. OPs may enhance eCB signaling either indirectly through acetylcholinesterase inhibition or directly by binding to components of the eCB pathway. Extensive acetylcholinesterase inhibition will increase synaptic acetylcholine levels and prolong cholinergic receptor activation to elicit cholinergic signs of toxicity. Depolarization of postsynaptic neurons can lead to release of eCBs and modulation of neurotransmitter release. Prolonged cholinergic receptor activation can stimulate downstream non-cholinergic neurons. Glutamatergic neuron activation through NMDA receptors can increase intracellular Ca++ levels and cellular toxicity, or through metabotropic MGluR receptors can lead to eCB release that may attenuate further recruitment of downstream signaling and toxicity. Postsynaptic muscarinic M1/M3 receptor activation leads to receptor-mediated eCB release to activate CB1 receptors and inhibit ACh release at the presynaptic cholinergic terminal. Upon release, AEA can activate CB1 receptors (extracellularly) to inhibit neurotransmitter release and TRPV1 receptors (intracellularly) to increase Ca++ influx, while 2-AG acts at the CB1 receptor but not at the TRPV1 site. In the direct pathway, some OPs may bind to molecular components of eCB signaling to alter CB1 receptor activation, eCB synthesis, eCB degradation or eCB uptake and modulate cholinergic and/or non-cholinergic neurotransmitter release. Direct FAAH inhibition by some OPs can increase intracellular AEA, and in some neurons, this may lead to increased TRPV1 activation, elevated intracellular Ca++ and decreased 2-AG signaling. Reduced 2-AG signaling could in turn reduce eCB mediated inhibition of neurotransmitter release, enhancing cholinergic and non-cholinergic signaling. Direct inhibition of MAGL by some OPs may in turn selectively increase 2-AG signaling.
Paper: ENDOCANNABINOID SIGNALING IN NEUROTOXICITY AND NEUROPROTECTION. C. Pope, et al. Neurotoxicology. ;31(5):562-571. PMC2891218, F7
Pathway figure: Possible interactions between cholinergic and eCB signaling in the toxicity of organophosphorus anticholinesterases
